MNXR110497: primary-amine oxidase

Reaction: 5-aminopentanal (MNXM5010) + NH4(+) (MNXM729302) + H2O2 (MNXM732620) = O2 (MNXM735438) + cadaverine (MNXM943) + H2O (WATER)
Mass and charge balanced.
Compounds:
- 5-aminopentanal (MNXM5010; chebi:144896), C5H12NO, charge 1, SMILES [NH3+]CCCCC=O
- NH4(+) (MNXM729302; chebi:28938), H4N, charge 1, SMILES [H][N+]([H])([H])[H]
- H2O2 (MNXM732620; chebi:16240), H2O2, charge 0, SMILES [H]OO[H]
- O2 (MNXM735438; chebi:15379), O2, charge 0, SMILES O=O
- cadaverine (MNXM943; chebi:58384), C5H16N2, charge 2, SMILES [NH3+]CCCCC[NH3+]
- H2O (WATER; mnx:WATER), H2O, charge 0, SMILES [H]O[H]
EC numbers: 1.4.3.13 (protein-lysine 6-oxidase); 1.4.3.21 (primary-amine oxidase); 1.4.3.22 (diamine oxidase)

The same reaction in each source database:
- KEGG R06740: Cadaverine + H2O + Oxygen <=> 5-Aminopentanal + Ammonia + Hydrogen peroxide
- MetaCyc RXN-11784: cadaverine + H2O + dioxygen => 5-aminopentanal + ammonium + hydrogen peroxide
- Rhea 69132: cadaverine + O2 + H2O = 5-aminopentanal + H2O2 + NH4(+)
- SABIO-RK 6315: H2O + O2 + Cadaverine = NH3 + H2O2 + 5-Aminopentanal
- ModelSEED rxn04571 (primary-amine oxidase; R06740): H2O + O2 + Cadaverine = NH3 + H2O2 + 5-Aminopentanal
- ModelSEED rxn46423: H2O + O2 + Cadaverine = H2O2 + 5-Aminopentanal + NH4+
